5 reactions in ModelSEED biochemistry, ordered through shared intermediates.

1. GDP + Reduced-NrdH-Proteins <=> H2O + dGDP + Oxidized-NrdH-Proteins
  RXN0-748.c, rxn26476; EC 1.17.4.-
2. ATP + dGDP <=> ADP + dGTP
  ATP:dGDP phosphotransferase, rxn01353; EC 2.7.4.6; dG'0 -0.3 +/- 1.5 kcal/mol (dGPredictor)
3. H2O + CO2 => GTP + Formate + H+
  unnamed reaction, rxn42885; EC 1.1.98.6
4. GTP + 2 H+ + Reduced-flavodoxins <=> H2O + dGTP + Oxidized-flavodoxins
  RXN0-746.c, rxn26474
5. H2O + dGDP + Ox-Thioredoxin <=> GDP + Red-Thioredoxin
  GDPREDUCT-RXN.c, rxn19771; EC 1.17.4.1

These steps belong to the MetaCyc pathway guanosine deoxyribonucleotides de novo biosynthesis II.
Classes: Purine Deoxyribonucleotide De Novo Biosynthesis; Purine Nucleotide De Novo Biosynthesis; 2'-Deoxyribonucleotide Biosynthesis; Purine Nucleotide Biosynthesis; Nucleoside and Nucleotide Biosynthesis
Contained in: superpathway of guanosine nucleotides de novo biosynthesis II; superpathway of purine nucleotides de novo biosynthesis II; superpathway of histidine, purine, and pyrimidine biosynthesis
Contains: guanosine deoxyribonucleotides de novo biosynthesis I